Possible Homo sapiens genes, matched automatically to the figure's text: EBF1, EBF2

Caption: A model of the ethylene receptor signaling via the C- and N-termini of ethylene receptor. (A) Ethylene receptor C-terminal signaling, here represented by ETHYLENE RESPONSE1 (ETR1), is mediated via the histidine kinase domain to CTR1 to phosphorylate EIN2 residues S645 and S924, and EIN2 is retained at the endoplasmic reticulum for degradation mediated by the F-box proteins EIN2 TARGETING PROTEIN1 (ETP1) and ETP2. Ethylene signaling mediated by EIN2 to the nuclear EIN3/EIL1 is inhibited, and EIN3 and EIL1 undergo degradation mediated by the F-box proteins EIN3 BINDING F-BOX PROTEIN1 (EBF1) and EBF2. (B) “Default” ethylene signaling by EIN2. Without the receptors (in the receptor quintuple mutant), EIN2-mediated ethylene signaling fully occurs and the mutants produce an extremely strong constitutive ethylene response phenotype. With the receptors, a portion of EIN2 could be underphosphorylated, presumably because of interconversion between the phosphorylated and underphosphorylated state or incomplete phosphorylation by CTR1, and cleaved to potentially activate ethylene signaling. (C,D) Ethylene signaling suppression by the receptor N-terminus: (C) With the receptors, the “default” ethylene signaling mediated by EIN2 can be repressed in part by the receptor N-terminal signaling (red line), regardless of CTR1 docking. (D) Ethylene binding or docking of a kinase-inactive ctr1 at the receptors inhibits the receptor C-terminal signaling, and the cleaved EIN2 C-terminus is translocated to the nucleus to induce EIN3/EIL1-directed expression of ethylene response genes. The N-terminal signaling is also inhibited (red dotted line), and the inhibition of EIN2-mediated signaling is largely alleviated. Components involved in the receptor N-terminal signaling remain to be identified. AHP1 and EIN2 are proposed to be involved in the CTR1-independent pathway because of their interaction with ETR1, and AHP1 also mediates cytokinin signaling.
Paper: An alternate route of ethylene receptor signaling. Jingyi Zhang, et al. Front Plant Sci. 2014;5:648. PMC4238421, F1
Pathway figure: A model of the ethylene receptor signaling via the C- and N-termini of ethylene receptor
